Automatic matches of the figure's words to Homo sapiens gene names (unchecked): AIR, PAH, GSTP1, NQO1, GSTT1, GSTM1, CYP1A1, CYP2E1, AHR, PON1, GPX1, CAT
Automatic matches of the figure's words to Mus musculus gene names (unchecked): Pah, Gstp1, Nqo1, Gstt1, Gstm1, Cyp1a1, Cyp2e1, Ahr, Pon1, Cat, 106821731

Caption: Stress response pathways. Air pollutant effects may occur in large part through the generation of ROS or reactive nitrogen species (RNS) from organic chemicals either directly from air pollutant components, or through activation of bronchial epithelial cells, macrophages, neutrophils, and endothelial cells (specific details in text). Air pollutant components from fossil fuel combustion including polycyclic aromatic hydrocarbons (PAH), quinones, and transition metals (e.g., Fe) have pro-oxidant properties and may induce oxidative stress through the production of free radicals and subsequent activation of redox-sensitive signaling pathways (e.g., Nrf2, ARE, NF-κB). These pathways may be behind findings indicating that exposure to fine particles trigger inflammatory and cytotoxic responses in the human lung as well as systemic inflammation and thrombosis when oxidant defenses are inadequate. Systemic oxidative stress and inflammation may occur as a result of effects of pollutants on the airways (indirect pathway) or from the direct systemic distribution of pollutant chemicals following pulmonary deposition
Paper: Air pollution and circulating biomarkers of oxidative stress. Ralph J. Delfino, et al. Air Qual Atmos Health. ;4(1):37-52. PMC3634798, F1
Pathway figure: Stress response pathways
